A compound

Properties
Formula: C22H33NO2
Exact mass: 343.2511
Mol weight: 343.5029

Reactions
ent-Kaurene <=> this compound (R06196)

Pathways
Diterpenoid biosynthesis (map00904)

Classification
Phytochemical compounds > Alkaloids > Alkaloids derived by amination reactions > Terpenoid alkaloids

Name of this compound: Veatchine
KEGG compound C06092

Cross-references
CAS: 76-53-9
PubChem: 8358
ChEBI: 9938
KNApSAcK: C00001672
3DMET: B05160
NIKKAJI: J4.177G
